ZYX (zyxin)
Homo sapiens, PhosphoSitePlus regulatory sites

Protein type: Cell adhesion; Motility/polarity/chemotaxis
UniProt: Q15942

Modified sites with a known effect (2):
- S142 phosphorylation: PQPREKVsSIDLEID | function: molecular association, regulation; intracellular localization | protein binding: acinus (induced); 14-3-3 gamma (induced) | note: phosphorylation does not protect zyxin from proteolytic cleavage by caspase, but inhibits acinus degradation and suppresses apoptosis | PMID 17572661
- S169 O-GlcNAc: DPFKARVsSGYVPPP | function: molecular association, regulation; intracellular localization | process: apoptosis, induced | protein binding: 14-3-3 gamma (induced) | note: stabilizes HIPK1 | PMID 35227760
